Sulfuretin (cpd05635) in ModelSEED biochemistry

formula C15H10O5, charge 0, mass 270.0; SMILES O=C1/C(=C/c2ccc(O)c(O)c2)Oc2cc(O)ccc21; InChIKey RGNXWPVNPFAADO-NSIKDUERSA-N

Synonyms: Sulphuretin

KEGG C08730; MetaCyc CPD-7389

Formed in:
- O2 + 2 H+ + Butein => 2 H2O + Sulfuretin (rxn24559, EC 1.21.3.6)
Consumed in:
- Sulfuretin + UDP-GLUCOSE => UDP + H+ + sulfuretin 6-glucoside (rxn24568, EC 2.4.1.-)
- UDP-glucose + Sulfuretin => UDP + H+ + sulfuretin 6-glucoside (rxn37346, EC 2.4.1.-)